Reaction: H(+) [side 1] + ADP [side 1] + acetaminophen O-beta-D-glucosiduronic acid [side 2] + phosphate [side 1] = ATP [side 1] + acetaminophen O-beta-D-glucosiduronic acid [side 1] + H2O [side 1]
Mass and charge balanced. Transport between compartments.

The same reaction in each source database:
- BiGG: ADP C10H12N5O10P2 [cytosol] + H+ [cytosol] + Phosphate [cytosol] + Acetaminophen glucuronide [extracellular] = ATP C10H12N5O13P3 [cytosol] + H2O H2O [cytosol] + Acetaminophen glucuronide [cytosol]
- VMH: Water [cytosol] + ATP [cytosol] + Acetaminophen glucuronide [cytosol] => h [cytosol] + ADP [cytosol] + hydrogenphosphate [cytosol] + Acetaminophen glucuronide [extracellular]

Names: Efflux of acetaminophen-glucuronide-conjugate from enterocytes into portal blood

Source identifiers: BiGG ACMPGLUtep, VMH ACMPGLUtep
MetaNetX MNXR154222
